Automatic matches of the figure's words to Homo sapiens gene names (unchecked): IL1B, MVK, CAPS, NLRP3, NLRP4, IL18, TLR4, NOD2, SHARPIN, OTULIN, POLA1, RNASEH2B, RNASEH2C, TREX1, SMS, CGAS

Caption: Inflammatory signalling pathways in AIDs. The first step of inflammatory response is the recognition of pathogens’ conserved structures (PAMP) by PPR of intracellular sensors (including NLR domains, ALR and pyrine), with the formation of a multimeric proteic complex, called inflammasome. The inflammasome receptors interact with the adapter protein ASC, leading to the activation of Caspase 1, which converts pro-IL-1β and pro-IL-18 to their bioactive forms. Caspase 1 also cleavages the Gasdermin-D (GSDMD), whose N-terminal domain (GSDMD-N) forms cytotoxic pores in the lipidic cellular membrane, causing pyroptosis. Also, PAMPs are sensed by TLRs (mainly TLR-4) or NOD2 receptors and activate NF-κB pathway, enhancing NLRP-3 transcription. The intra-cytoplasmic accumulation of viral or endogenous nucleic acids is sensed by others proteins, like cGAS, MDA5 and DDX58, which activate STING and therefore IR3-IR7 factors. These latter translocate to the nucleus, stimulating the transcription of type I IFN genes. STING also directly activates NFkB signalling. Most of the described signalling pathways activate NF-κB signalling, thus stimulating the transcription of NF-κB-dependent genes (NLRP3, pro-IL-β, pro-IL-18, and IL-6) and promoting a positive feedback effect. Alterations at different levels of this complex mechanism are associated with the development different AIDs. Abbreviations: PAMP (pathogen associated molecular patterns); PRR (pattern recognition receptors); NLR (Nucleotide-binding oligomerization domain (NOD)-like receptors); ALR (Absence in melanoma 2 (AIM2)-like receptors); NLRP-3 (NLR family pyrin domain containing 3); NF-κB (NF-kappaB); IFN (interferon); IRF (IFN regulatory factor); CGAS (cyclic GMP-AMP synthase); MDA5 (melanoma differentiation-associated protein 5; DDX58 (DExD/H box RNA helicase); STING (Stimulator of interferon genes).
Paper: Monogenic Autoinflammatory Diseases: State of the Art and Future Perspectives. Giulia Di Donato, et al. Int J Mol Sci. 2021 Jun;22(12):6360. PMC8232320, F1
Pathway figure: Monogenic Autoinflammatory Diseases: State of the Art and Future Perspectives
